EC 2.7.1.158: inositol-pentakisphosphate 2-kinase (BRENDA) (part 2 of 2)
Reaction: ATP + 1D-myo-inositol 1,3,4,5,6-pentakisphosphate = ADP + 1D-myo-inositol hexakisphosphate

Localisation:
- IPP2K is present in cell nuclei, where it colocalizes with mRNA in the nucleoli, whereas in the cytoplasm it is found principally in stress granules. Distribution of baseline urine inositol 1,3,4,5,6-pentakisphosphate 2-kinase/creatinine (IPP2K/Cr) in women and men, overview; Homo sapiens [Looker 2018]
- chromatin (preferentially localized in euchromatin and nucleoli, and colocalized with mRNA); Homo sapiens [Brehm 2007]
- cytoplasm; Saccharomyces cerevisiae, Schizosaccharomyces pombe, Mus musculus, Homo sapiens [Miller 2004, Poehlmann 2010, Chanduri 2016, Looker 2018]
- cytoplasm (the overexpressed IP5K shows locally high concentrations in discrete foci. IP5K is highly concentrated in stress granules); Homo sapiens [Brehm 2007]
- cytosol; Homo sapiens, Rattus norvegicus, Arabidopsis thaliana [Wundenberg 2014, Kuo 2014]
- inclusion body (The majority of fusion protein is detected.); Zea mays [Sun 2007]
- intracellular (spatial microheterogeneity in the intracellular localization of IP5K in NRK cells, COS7 cell and H1299 overexpressing EGFP-IP5K fusion proteins, also confirmed for the endogenous enzyme); Homo sapiens [Brehm 2007]
- nucleolus; Homo sapiens [Brehm 2013, Looker 2018]
- nucleolus (preferentially localized in euchromatin and nucleoli, and colocalized with mRNA); Homo sapiens [Brehm 2007]
- nucleus; Homo sapiens, Rattus norvegicus, Arabidopsis thaliana [Wundenberg 2014, Kuo 2014, Looker 2018]

Source tissue:
- A variety of alternative splicing products of ZmIPK1A are discovered in maize leaves and seeds. Products are derived from alternative acceptor sites, alternative donor sites, and retained introns in the transcripts. Up to 50% of the ZmIPK1A transcripts in maize seeds and leaves have an interrupted open reading frame.; Zea mays [Sun 2007]
- expression profile of GmIPK1 across different tissues and seed development stages; Glycine max [Basak 2017]
- blood; Homo sapiens [Wundenberg 2014]
- brain; Homo sapiens [Verbsky 2002]
- cardiac myocyte; Mus musculus [Verbsky 2005]
- cauline leaf; Arabidopsis thaliana [Sweetman 2006]
- cell culture (expression of Solanum tuberosum protein in Escherichia coli); Solanum tuberosum [Caddick 2008]
- cerebellar cortex; Mus musculus [Verbsky 2005]
- cerebellar Purkinje cell; Mus musculus [Verbsky 2005]
- cerebellum; Mus musculus [Verbsky 2005]
- cerebellum (Purkinje layer of the cerebellum); Mus musculus [Verbsky 2005]
- cob (immature ear); Zea mays [Sun 2007]
- corn silk; Zea mays [Sun 2007]
- embryo (mature); Zea mays [Sun 2007]
- embryo (maturing, ZmIPK1A); Zea mays [Sun 2007]
- endosperm (midstage); Zea mays [Sun 2007]
- endosperm (midstage, ZmIPK1A); Zea mays [Sun 2007]
- ES cell (XA232, with a gene trap construct embedded in the inositol 1,3,4,5,6-pentakisphosphate 2-kinase gene); Mus musculus [Verbsky 2005]
- flower (low expression); Glycine max [Basak 2020]
- flower (low expression level); Glycine max [Basak 2017]
- flower (moderate expression); Glycine max [Basak 2020]
- flower (very low expression); Glycine max [Basak 2020]
- flower bud (string expression in male and female organs); Arabidopsis thaliana [Sweetman 2006]
- flower bud (strong expression of AtIPK1 in male and female organs of flower buds); Arabidopsis thaliana [Sweetman 2006]
- H-1299 cell; Homo sapiens [Brehm 2013]
- heart; Homo sapiens [Verbsky 2002]
- hippocampus; Mus musculus [Verbsky 2005]
- kidney; Homo sapiens [Looker 2018]
- leaf; Arabidopsis thaliana, Zea mays [Sweetman 2006, Sun 2007]
- leaf (A variety of alternative splicing products of ZmIPK1A are discovered in maize leaves and seeds. The products are derived from alternative acceptor sites, alternative donor sites, and retained introns in the transcripts. Up to 50% of the ZmIPK1A transcripts in maize seeds and leaves have an interrupted open reading frame. One type of splicing product of ZmIPK1B is detected in roots.); Zea mays [Sun 2007]
- leaf (a variety of alternative splicing products of ZmIPK1A are discovered in maize leaves and seeds); Zea mays [Sun 2007]
- leaf (low expression level); Glycine max [Basak 2017]
- leaf (low to moderate expression); Glycine max [Basak 2020]
- leaf (very low expression); Glycine max [Basak 2020]
- MEF cell; Mus musculus [Chanduri 2016]
- myotome (of somites); Mus musculus [Verbsky 2005]
- neural tube (the ventricular layer of the neural tube, at day 9.5 postcoitum, 2-kinase is expressed in the notochord); Mus musculus [Verbsky 2005]
- neural tube (ventricular layer of neural tube, expressed at day 9.5 postcoitum); Mus musculus [Verbsky 2005]
- notochord (at day 9.5 postcoitum, 2-kinase is expressed in the notochord); Mus musculus [Verbsky 2005]
- notochord (expressed at day 9.5 postcoitum); Mus musculus [Verbsky 2005]
- placenta; Homo sapiens [Verbsky 2002]
- Rat-1 cell; Rattus norvegicus [Fujii 2005]
- root; Zea mays [Sun 2007]
- root (transcripts detected in ZmIPK1B); Zea mays [Sun 2007]
- root (transcripts of ZmIPK1B were exclusively detected in roots); Zea mays [Sun 2007]
- root (very low expression); Glycine max [Basak 2020]
- root (very low expression level); Glycine max [Basak 2017]
- seed; Zea mays, Ricinus communis [Sun 2007, Yu 2014]
- seed (a variety of alternative splicing products of ZmIPK1A are discovered in maize leaves and seeds, ZmIPK1A); Zea mays [Sun 2007]
- seed (at 12 d after pollination); Zea mays [Sun 2007]
- seed (developing, low expression); Glycine max [Basak 2020]
- seed (developing, very high expression); Glycine max [Basak 2020]
- seed (developing, very high expression level); Glycine max [Basak 2017]
- seed (immature); Glycine max [Phillippy 1994]
- seedling; Glycine max, Arabidopsis thaliana [Basak 2017, Whitfield 2018]
- silique; Arabidopsis thaliana [Sweetman 2006]
- silk (ZmIPK1A); Zea mays [Sun 2007]
- somite; Mus musculus [Verbsky 2005]
- somite (myotome of somites. At day 9.5 postcoitum, 2-kinase is expressed in the notochord); Mus musculus [Verbsky 2005]
- stem (moderate expression); Glycine max [Basak 2020]
- stem (very low expression); Glycine max [Basak 2020]
- stem (very low expression level); Glycine max [Basak 2017]
- testis; Homo sapiens, Mus musculus [Verbsky 2002, Verbsky 2005]
- urine; Homo sapiens [Looker 2018]
- yolk sac; Mus musculus [Verbsky 2005]

Variants:
- generation of ipk1-1 mutants, phenotype, overview. Genetic interaction analysis of ITPK1 (EC 2.7.1.134) and IPK1 (EC 2.7.1.158) with a genetic cross between ipk1-1 and itpk1 mutants. The ipk1-1 itpk1 double mutants exhibit more severe growth defects than single mutants and those that, proceeded to the reproductive stage, bore aborted seeds. Common elevation of D/L-Ins(3,4,5,6)P4 in itpk1 and ipk1-1 mutants; Arabidopsis thaliana [Kuo 2018]
- C162Y (inactive); Homo sapiens [Brehm 2013]
- D333A (kinase dead mutant of Asp1); Schizosaccharomyces pombe [Poehlmann 2010]
- D368A (inactive); Arabidopsis thaliana [Gosein 2013a]
- D368A (site-directed mutagenesis, mutant IPK1D368A shows loss of kinase activity in vitro); Arabidopsis thaliana [Kuo 2018]
- D437A (site-directed mutagenesis, the mutant enzyme shows highly reduced activity); Mus musculus [Franco-Echevarria 2017a]
- D439A (site-directed mutagenesis, nearly inactive mutant enzyme); Mus musculus [Franco-Echevarria 2017a]
- E82C/S142C (the mutant exhibits a dithiothreitol-sensitive 5fold increase in kcat for 3,4,5,6-inositol tetrakisphosphate compared to the wild type enzyme); Arabidopsis thaliana [Gosein 2013b]
- H196A (the mutant shows reduced activity compared to the wild type enzyme); Arabidopsis thaliana [Gosein 2013a]
- H397A (phosphatase dead mutant of Asp1); Schizosaccharomyces pombe [Poehlmann 2010]
- K138A (site-directed mutagenesis, the mutant enzyme shows highly reduced activity); Mus musculus [Franco-Echevarria 2017a]
- K168A (inactive); Arabidopsis thaliana [Gosein 2013a]
- K168A (site-directed mutagenesis, mutant IPK1K168AD shows loss of kinase activity in vitro); Arabidopsis thaliana [Kuo 2018]
- K170A (inactive); Arabidopsis thaliana [Gosein 2013a]
- K200A (the mutant shows reduced activity compared to the wild type enzyme); Arabidopsis thaliana [Gosein 2013a]
- K411A (inactive); Arabidopsis thaliana [Gosein 2013a]
- N238A (the mutant shows reduced activity compared to the wild type enzyme); Arabidopsis thaliana [Gosein 2013a]
- N239A (the mutant shows reduced activity compared to the wild type enzyme); Arabidopsis thaliana [Gosein 2013a]
- Q64A/E66A/E67A (site-directed mutagenesis, mutant structure analysis with bound reaction products IP6 and ADP. CnIpk1 mutant Q64A/E66A/E67A forms a crystal but only in the presence of the products IP6 and ADP); Cryptococcus neoformans var. grubii [Oh 2017]
- R130A (inactive); Arabidopsis thaliana [Gosein 2013a]
- R192A (the mutant shows reduced activity compared to the wild type enzyme); Arabidopsis thaliana [Gosein 2013a]
- R415A (the mutant shows reduced activity compared to the wild type enzyme); Arabidopsis thaliana [Gosein 2013a]
- R45A (the mutant shows reduced activity compared to the wild type enzyme); Arabidopsis thaliana [Gosein 2013a]
- Y419A (the mutant shows reduced activity compared to the wild type enzyme); Arabidopsis thaliana [Gosein 2013a]

Subunits:
- enzyme CnIpk1 exhibits two structural lobes: the N-terminal lobe (N-lobe, residues Met1-Glu134) and the C-terminal lobe (C-lobe, residues Ile146-Arg415) with an 11-residue loop between the lobes. Specifically, the N-lobe forms an alpha/beta fold with five antiparallel beta-strands in an 1-2-3-5-4 order and surrounding alpha-helices, structure overview; Cryptococcus neoformans var. grubii [Oh 2017]
- enzyme domain analysis from sequence, sequence comparisons; Glycine max [Basak 2017]
- mouse IP5 2-K folds in two lobes, N- and C-terminal lobes, connected by a hinge, thereby conserving the general fold scheme of PKs and IPKs, and in a similar way, both lobes coordinate the nucleotide between them. The N-lobe core forms a beta-sheet from five antiparallel beta-strands (beta1-beta5) showing two helical segments. The first helical segment (N-I) harbors alpha1, equivalent to the helix alphaC characterized in all protein kinases, whereas the second one (N-II) is a specific insertion different in every IPK subfamily. Structure comparisons; Mus musculus [Franco-Echevarria 2017a]
- peptide mapping, quantitative LC-selective reaction monitoring-MS (LC-SRM-MS) analysis; Homo sapiens [Looker 2018]
- secondary structure prediction revealing that 74.46% of amino acids are in alpha-helix, whereas 57.64% of residues in beta-sheets and 12.19% in coil conformations, structure modeling, overview; Glycine max [Basak 2020]
- x * 51132, sequence calculation; Glycine max [Basak 2017]
- x * 52000, SDS-PAGE; Glycine max [Phillippy 1994]
- x * 78033, calculated from amino acid sequence; Ricinus communis [Yu 2014]
- monomer; Mus musculus [Franco-Echevarria 2017b]
- monomer (1 * 41000, there are four monomers in the asymmetric unit, but size-exclusion chromatographic analysis indicates that an estimated molecular weight of CnIpk1 corresponds to 41 kDa, which is equivalent to a monomer. The four monomers in the asymmetric unit do not form any noticeable oligomeric conformation in a symmetric manner, which indicated that CnIpk1 is a monomeric enzyme); Cryptococcus neoformans var. grubii [Oh 2017]

Molecular weight:
- 143000 Da (Asp1-Pk1-green fluorescent protein, gel filtration); Schizosaccharomyces pombe [Poehlmann 2010]
- 41000 Da (gel filtration); Cryptococcus neoformans var. grubii [Oh 2017]
- 48850 Da (predicted); Zea mays [Sun 2007]
- 52000 Da (x * 52000, SDS-PAGE); Glycine max [Phillippy 1994]
- 63000 Da; Ricinus communis [Yu 2014]

pH optimum:
- 6.7-7.5; Saccharomyces cerevisiae [Ives 2000]
- 6.8; Glycine max [Phillippy 1994]
- 7.3 (assay at); Arabidopsis thaliana [Whitfield 2018]
- 7.5 (assay at); Zea mays, Solanum tuberosum, Arabidopsis thaliana, Cryptococcus neoformans var. grubii [Sun 2007, Caddick 2008, Whitfield 2020, Oh 2017]
- 7.5-8; Schizosaccharomyces pombe [Ongusaga 1998]

pH range:
- 5.5-8 (about 50% of maximal activity at pH 5.5 and pH 8.0); Glycine max [Phillippy 1994]

Temperature optimum:
- 22 °C (assay at); Cryptococcus neoformans var. grubii [Oh 2017]
- 25 °C (assay at); Arabidopsis thaliana [Whitfield 2020, Whitfield 2018]
- 30 °C; Saccharomyces cerevisiae [Ives 2000]
- 30 °C (assay at); Zea mays, Solanum tuberosum [Sun 2007, Caddick 2008]
- 42 °C; Glycine max [Phillippy 1994]

Temperature range:
- 30-50 °C (30°C: about 60% of maximal activity, 50°C: about 10% of maximal activity); Glycine max [Phillippy 1994]

pI:
- 6.19 (sequence calculation); Glycine max [Basak 2017]
- 7.8 (predicted); Zea mays [Sun 2007]

Stability:
- accumulation of soluble ZmIPK1 protein is very low under various growing temperatures and induction conditions, and the majority of the fusion protein is detected in inclusion bodies. Therefore, an alternative strategy using chaperone protein coexpression to enhance ZmIPK1 protein solubility is exploited.; Zea mays [Sun 2007]
- the first bound Zn2+ ion, Zn1, is necessary for protein folding and stability; Mus musculus [Franco-Echevarria 2017a]

Storage:
- 0°C, enzyme retains 50% of its activity after 6 weeks; Glycine max [Phillippy 1994]

Crystal structure:
- purified recombinant detagged enzyme, sitting drop vapour diffusion, mixing of 250 nl of 5-6 mg/ml protein solution with 250 nl of crystallization solution containing 0.2 M MgCl2, 0.1 M MES, pH 6.25, and 18% v/v PEG 6000 for insect cell-expressed enzyme, and 0.2 M MgCl2, 0.1 M MES, pH 6.25, and 12% v/v PEG 6000 for bacteria-expressed enzyme, equilibration against 0.065 ml of crystallization solution as reservoir, method screening and optimization, X-ray diffraction structure determination and analysis at resolution of 4.3 A (Escherichia coli expression) and 4.0 A (insect cell expression), modeling; Mus musculus [Franco-Echevarria 2017b]
- purified recombinant detagged wild-type and mutant enzymes in complex with IP6 and ADP, sitting drop vapor diffusion method, mixing of 20 mg/ml protein solution with crystallization solution containing 0.1 M MES, pH 6.0, 2.1-2.3 M ammonium sulfate, and 10-50 mM TCEP, 22°C, 20% v/v ethylene glycol is used as a cryoprotectant, X-ray diffraction structure determination and analysis at 2.35-2.5 A resolution; Cryptococcus neoformans var. grubii [Oh 2017]
- purified recombinant enzyme in complexes with ADP and myo-Ins(1,3,4,5,6)P5, myo-InsP6, neo-InsP6, D-chiro-InsP6, or purpurogallin, sitting drop method, mixing of 5.0-7.5 mg/ml protein solution containing 2 mM ADP and 2 mM ligand with reservoir solution, containing 18 % w/v PEG 3350, 0.1 M bis-Tris propane, pH 6.5, and 2 mM MgCl2, in a 1:1 ratio, and equilibration against 0.05 ml of reservoir solution, 16°C, microseeding X-ray diffraction structure determination and analysis, molecular replacement and modeling; Arabidopsis thaliana [Whitfield 2018]
- purified recombinant truncated enzyme lacking the 21 C-terminal residues (DELTAC-mIP5 2-K) in complex with IP5 and ATP or with IP6, X-ray diffraction structure determination and analysis at 2.4-3.2 A resolution. mIP5 2-K cyrstals are not obtained in the absence of inositide, structure for mIP5 2-K in the presence of one or both ligands, forming binary complexes (IP6) or ternary complexes; Mus musculus [Franco-Echevarria 2017a]

Cloning:
- cloning and expression in Escherichia coli; Zea mays [Sun 2007]
- Cloning from a potato tuber cDNA library and expression of StITPK1-His protein in Escherichia coli rosetta cells.; Solanum tuberosum [Caddick 2008]
- expressed in Escherichia coli BL21(DE3) cells; Mus musculus [Chanduri 2016]
- expressed in Escherichia coli BL21-AI cells; Arabidopsis thaliana [Gosein 2013a]
- expressed in Saccharomyces cerevisiae mutant strain Scipk1DELTA; Ricinus communis [Yu 2014]
- expression in Escherichia coli; Arabidopsis thaliana, Zea mays [Sweetman 2006, Sun 2007]
- expression in Sf21 cells. Expression of the human enzyme in yeast ipk null strain restores synthesis of 1D-myo-inositol hexakisphosphate and rescues the gle1-2 ipk1-4 lethal phenotype; Homo sapiens [Verbsky 2002]
- expressionof His tagged AtIPK1 protein in Escherichia coli; Arabidopsis thaliana [Sweetman 2006]
- gene Glyma04g03240, sequence comaprisons and phylogenetic tree, quantitative real-time expression analysis; Glycine max [Basak 2020]
- gene Glyma06g03310, sequence comaprisons and phylogenetic tree, quantitative real-time expression analysis; Glycine max [Basak 2020]
- gene GmIpk1, sequence comparisons and phylogenetic tree, quantitative real-time expression analysis; Glycine max [Basak 2020]
- gene IPK1, DNA and amio acid sequence determination and analysis, sequence comparisons and phylogenetic tree, quantitative real-time PCR enzyme expression analysis; Glycine max [Basak 2017]
- gene IPK1, recombinant expression; Arabidopsis thaliana [Whitfield 2020]
- gene ipk1, recombinant expression of LSLt-tagged enzyme in Escherichia coli strain BL21 Star (DE3), and recombinant expression of GST-tagged enzyme in Spodoptera frugiperda Sf21 cells. LSLt is a fragment of Laetiporus sulphurous lectin; Mus musculus [Franco-Echevarria 2017b]
- gene IPK1, recombinant expression of N-terminally His5-tagged wild-type and mutant enzymes in Escherichia coli strain BL21(DE3); Cryptococcus neoformans var. grubii [Oh 2017]
- overexpression of EGFP-IP5K fusion proteins in NRK, COS7 and H1299 cells; Homo sapiens [Brehm 2007]
- production in Rat-1 cells; Rattus norvegicus [Fujii 2005]
- recombinant expression of His-tagged enzyme in Escherichia coli strain BL21 (Lys) DE3; Homo sapiens [Looker 2018]
- spIpk1 functionally complements ipk1 mutants of Saccharomyces cerevisiae; Schizosaccharomyces pombe [Ives 2000]

Purification:
- a glutathione affinity column is used to capture intact GST-ZmIPK1. The purified GST-ZmIPK1 fusion is cleaved with thrombin and further purified by a sequential affinity and ion-exchange chromatography. ZmIPK1 protein is eluted at 0.1 M NaCl on a high resolution Mono Q column with an estimated purity of 95%. Identity of the purified protein is confirmed via trypsin digestion followed by matrix-assisted laser deposition/ionization (MALDI) time-of-flight mass spectrometry analysis and comparison of the MALDI fingerprint to the amino acid sequences deduced from ZmIPK1.; Zea mays [Sun 2007]
- by batch-elution from Ni-NTA affinity resin, Analysis by SDS-PAGE gel and Western Blot using an anti-His antibody. Purity of protein is >98% estimated by SDS-PAGE.; Solanum tuberosum [Caddick 2008]
- expression in Escherichia coli; Zea mays [Sun 2007]
- glutathione agarose bead chromatography; Mus musculus [Chanduri 2016]
- Ni-NTA bead chromatography; Arabidopsis thaliana [Gosein 2013a]
- recombinant; Arabidopsis thaliana, Saccharomyces cerevisiae, Homo sapiens, Rattus norvegicus [Sweetman 2006, Ives 2000, Verbsky 2002, Fujii 2005]
- recombinant enzyme; Arabidopsis thaliana [Whitfield 2020]
- recombinant His-tagged enzyme from Escherichia coli strain BL21 (Lys) DE3 by nickel affinity chromatography; Homo sapiens [Looker 2018]
- recombinant LSLt-tagged enzyme from Escherichia coli strain BL21 Star (DE3) by heparin affinity chromatography and gel filtration followed by tag cleavage with TEV protease and again heparin affinity chromatography and gel filtration. The recombinant GST-tagged enzyme from Sf21 insect cells is purified by glutathione affinity chromatography and tag cleavage with PreScission protease, followed by heparin affinity chromatography and gel filtration; Mus musculus [Franco-Echevarria 2017b]
- recombinant N-terminally His5-tagged wild-type and mutant enzymes from Escherichia coli strain BL21(DE3) by nickel affinity chromatography, dialysis, and tag cleavage through TEV protease, followed by another step of nickel affinity chromatography, and gel filtration; Cryptococcus neoformans var. grubii [Oh 2017]

Application:
- diagnostics (assessing early kidney structural damage in diabetic kidney disease (DKD) via a urine biomarker is an appealing goal, and IPP2K may be a promising candidate); Homo sapiens [Looker 2018]

Names used:
- ASP1; Schizosaccharomyces pombe [Poehlmann 2010]
- At5g42810; Arabidopsis thaliana [Whitfield 2020]
- AtIP5 2-K; Arabidopsis thaliana [Whitfield 2018]
- AtIPK1; Arabidopsis thaliana [Sweetman 2006]
- CnIpk1; Cryptococcus neoformans var. grubii [Oh 2017]
- Glyma04g03240; Glycine max [Basak 2020]
- Glyma06g03310; Glycine max [Basak 2020]
- GmIpk1; Glycine max [Basak 2020]
- GmlPk1; Glycine max [Basak 2017]
- Gsl1p; Schizosaccharomyces pombe [Ongusaga 1998]
- inositol 1,3,4,5,6-pentakis phosphate 2-kinase; Glycine max [Phillippy 1994]
- inositol 1,3,4,5,6-pentakisphosphate 2-kinase; Schizosaccharomyces pombe, Arabidopsis thaliana, Saccharomyces cerevisiae, Homo sapiens, Mus musculus, Zea mays, Ricinus communis, Cryptococcus neoformans var. grubii [Ongusaga 1998, Sweetman 2006, Ives 2000, Verbsky 2002, Verbsky 2005, Brehm 2007, Sun 2007, Sarmah 2009, Gosein 2013a, Gosein 2013b, Brehm 2013, Yu 2014, Franco-Echevarria 2017a, Oh 2017, Franco-Echevarria 2017b]
- inositol hexakisphosphate kinase 1; Mus musculus [Chanduri 2016]
- inositol kinase; Schizosaccharomyces pombe [Sarmah 2009]
- inositol pentakisphosphate 2-kinase; Homo sapiens, Arabidopsis thaliana, Glycine max [Wang 2014, Sun 2016, Kuo 2014, Basak 2020, Looker 2018, Whitfield 2020, Basak 2017, Whitfield 2018, Kuo 2018]
- inositol polyphosphate kinase; Schizosaccharomyces pombe [Ongusaga 1998, Poehlmann 2010]
- inositol polyphosphate kinase-1; Solanum tuberosum [Caddick 2008]
- inositol polyphosphate kinase/phosphotransferase (multifunctional); Solanum tuberosum [Caddick 2008]
- inositol-1,3,4,5,6-pentakisphosphate 2-kinase; Saccharomyces cerevisiae [Miller 2004]
- ins(1,3,4,5,6)P5 2-kinase; Schizosaccharomyces pombe [Ongusaga 1998]
- Ins5 2-kinase; Homo sapiens [Verbsky 2002]
- InsP5 2-kinase; Arabidopsis thaliana [Sweetman 2006]
- InsP6-kinase; Homo sapiens, Rattus norvegicus [Wundenberg 2014]
- IP5 2-K; Mus musculus, Arabidopsis thaliana [Franco-Echevarria 2017a, Whitfield 2018, Franco-Echevarria 2017b]
- IP5 2-kinase; Schizosaccharomyces pombe, Rattus norvegicus [Ongusaga 1998, Fujii 2005]
- IP5K; Homo sapiens [Brehm 2007, Wang 2014, Brehm 2013]
- IP6K; Homo sapiens, Rattus norvegicus [Wundenberg 2014]
- IP6K1; Mus musculus [Chanduri 2016]
- Ipk1; Saccharomyces cerevisiae, Zea mays, Arabidopsis thaliana, Ricinus communis, Glycine max, Cryptococcus neoformans var. grubii, Mus musculus [Miller 2004, Sun 2007, Gosein 2013a, Gosein 2013b, Sun 2016, Kuo 2014, Yu 2014, Basak 2020, Whitfield 2020, Oh 2017, Kuo 2018, Franco-Echevarria 2017b]
- Ipk1p; Schizosaccharomyces pombe [Ongusaga 1998]
- IPP2K; Homo sapiens [Looker 2018]
- mIP5 2-K; Mus musculus [Franco-Echevarria 2017a, Franco-Echevarria 2017b]
- Plc1p; Schizosaccharomyces pombe [Ongusaga 1998]
- rIPK1; Rattus norvegicus [Fujii 2005]
- scIpk1; Saccharomyces cerevisiae [Ives 2000]
- spIpk1-C; Schizosaccharomyces pombe [Ives 2000]
- StITPK1; Solanum tuberosum [Caddick 2008]
- StITPKalpha; Solanum tuberosum [Caddick 2008]
- ZmIPK1; Zea mays [Sun 2007]
- ZmIPK1A; Zea mays [Sun 2007]
- ZmIPK1A (nearly identical paralog); Zea mays [Sun 2007]
- ZmIPK1A (nearly identical paralog to ZmIPK1, genomic ZmIPK1A sequence contains only one EcoRI site); Zea mays [Sun 2007]
- ZmIPK1B; Zea mays [Sun 2007]
- ZmIPK1B (nearly identical paralog); Zea mays [Sun 2007]

References:
[Ongusaga 1998] Ongusaga, P.P.; Hughes, P.J.; Davey, J.; Michell, R.H. Inositol hexakisphosphate in Schizosaccharomyces pombe: synthesis from Ins(1,4,5)P3 and osmotic regulation (1998), Biochem. J., 335, 671-679.
[Sweetman 2006] Sweetman, D.; Johnson, S.; Caddick, S.E.; Hanke, D.E.; Brearley, C.A. Characterization of an Arabidopsis inositol 1,3,4,5,6-pentakisphosphate 2-kinase (AtIPK1) (2006), Biochem. J., 394, 95-103.
[Phillippy 1994] Phillippy, B.Q.; Ullah, A.H.J.; Ehrlich, K.C. Purification and some properties of inositol 1,3,4,5,6-pentakis phosphate 2-kinase from immature soybean seeds (1994), J. Biol. Chem., 269, 28393-28399.
[Ives 2000] Ives, E.B.; Nichols, J.; Wente, S.R.; York, J.D. Biochemical and functional characterization of inositol 1,3,4,5,6-pentakisphosphate 2-kinases (2000), J. Biol. Chem., 275, 36575-36583.
[Verbsky 2002] Verbsky, J.W.; Wilson, M.P.; Kisseleva, M.V.; Majerus, P.W.; Wente, S.R. The synthesis of inositol hexakisphosphate. Characterization of human inositol 1,3,4,5,6-pentakisphosphate 2-kinase (2002), J. Biol. Chem., 277, 31857-31862.
[Miller 2004] Miller, A.L.; Suntharalingam, N.; et al. Cytoplasmic inositol hexakisphosphate production is sufficient for mediating the Gle1-mRNA export pathway (2004), J. Biol. Chem., 279, 51022-51032.
[Fujii 2005] Fujii, M.; York, J.D. A role for rat inositol polyphosphate kinases rIPK2 and rIPK1 in inositol pentakisphosphate and inositol hexakisphosphate production in rat-1 cells (2005), J. Biol. Chem., 280, 1156-1164.
[Verbsky 2005] Verbsky, J.; Lavine, K.; Majerus, P.W. Disruption of the mouse inositol 1,3,4,5,6-pentakisphosphate 2-kinase gene, associated lethality, and tissue distribution of 2-kinase expression (2005), Proc. Natl. Acad. Sci. USA, 102, 8448-8453.
[Brehm 2007] Brehm, M.A.; Schenk, T.M.; Zhou, X.; Fanick, W.; Lin, H.; Windhorst, S.; Nalaskowski, M.M.; Kobras, M.; Shears, S.B.; Mayr, G.W. Intracellular localization of human inositol 1,3,4,5,6-pentakisphosphate 2-kinase (2007), Biochem. J., 408, 335-345.
[Sun 2007] Sun, Y.; Thompson, M.; Lin, G.; Butler, H.; Gao, Z.; Thornburgh, S.; Yau, K.; Smith, D.A.; Shukla, V.K. Inositol 1,3,4,5,6-pentakisphosphate 2-kinase from maize: molecular and biochemical characterization (2007), Plant Physiol., 144, 1278-1291.
[Caddick 2008] Caddick, S.E.; Harrison, C.J.; Stavridou, I.; Mitchell, J.L.; Hemmings, A.M.; Brearley, C.A. A Solanum tuberosum inositol phosphate kinase (StITPK1) displaying inositol phosphate-inositol phosphate and inositol phosphate-ADP phosphotransferase activities (2008), FEBS Lett., 582, 1731-1737.
[Sarmah 2009] Sarmah, B.; Wente, S.R. Dual functions for the Schizosaccharomyces pombe inositol kinase Ipk1 in nuclear mRNA export and polarized cell growth (2009), Eukaryot. Cell, 8, 134-146.
[Poehlmann 2010] Poehlmann, J.; Fleig, U. Asp1, a conserved 1/3 inositol polyphosphate kinase, regulates the dimorphic switch in Schizosaccharomyces pombe (2010), Mol. Cell. Biol., 30, 4535-4547.
[Wundenberg 2014] Wundenberg, T.; Grabinski, N.; Lin, H.; Mayr, G.W. Discovery of InsP6-kinases as InsP6-dephosphorylating enzymes provides a new mechanism of cytosolic InsP6 degradation driven by the cellular ATP/ADP ratio (2014), Biochem. J., 462, 173-184.
[Chanduri 2016] Chanduri, M.; Rai, A.; Malla, A.B.; Wu, M.; Fiedler, D.; Mallik, R.; Bhandari, R. Inositol hexakisphosphate kinase 1 (IP6K1) activity is required for cytoplasmic dynein-driven transport (2016), Biochem. J., 473, 3031-3047.
[Wang 2014] Wang, H.; Godage, H.Y.; Riley, A.M.; Weaver, J.D.; Shears, S.B.; Potter, B.V. Synthetic inositol phosphate analogs reveal that PPIP5K2 has a surface-mounted substrate capture site that is a target for drug discovery (2014), Chem. Biol., 21, 689-699.
[Gosein 2013a] Gosein, V.; Miller, G.J. Roles of phosphate recognition in inositol 1,3,4,5,6-pentakisphosphate 2-kinase (IPK1) substrate binding and activation (2013), J. Biol. Chem., 288, 26908-26913.
[Gosein 2013b] Gosein, V.; Miller, G.J. Conformational stability of inositol 1,3,4,5,6-pentakisphosphate 2-kinase (IPK1) dictates its substrate selectivity (2013), J. Biol. Chem., 288, 36788-36795.
[Brehm 2013] Brehm, M.; Wundenberg, T.; Williams, J.; Mayr, G.; Shears, S. A non-catalytic role for inositol 1,3,4,5,6-pentakisphosphate 2-kinase in the synthesis of ribosomal RNA (2013), J. Cell Sci., 126, 437-444.
[Sun 2016] Sun, Y.Y.; Xu, W.Z.; Wu, L.; Wang, R.Z.; He, Z.Y.; Ma, M. An Arabidopsis mutant of inositol pentakisphosphate 2-kinase AtIPK1 displays reduced arsenate tolerance (2016), Plant Cell Environ., 39, 416-426.
[Kuo 2014] Kuo, H.F.; Chang, T.Y.; Chiang, S.F.; Wang, W.D.; Charng, Y.Y.; Chiou, T.J. Arabidopsis inositol pentakisphosphate 2-kinase, AtIPK1, is required for growth and modulates phosphate homeostasis at the transcriptional level (2014), Plant J., 80, 503-515.
[Yu 2014] Yu, J.; Saiardi, A.; Greenwood, J.S.; Bewley, J.D. Molecular and biochemical identification of inositol 1,3,4,5,6-pentakisphosphate 2-kinase encoding mRNA variants in castor bean (Ricinus communis L.) seeds (2014), Planta, 239, 965-977.
[Basak 2020] Basak, N.; Krishnan, V.; Pandey, V.; Punjabi, M.; Hada, A.; Marathe, A.; Jolly, M.; Palaka, B.K.; Ampasala, D.R.; Sachdev, A. Expression profiling and in silico homology modeling of inositol pentakisphosphate 2-kinase, a potential candidate gene for low phytate trait in soybean (2020), 3 Biotech, 10, 268 .
[Looker 2018] Looker, H.C.; Merchant, M.L.; Rane, M.J.; Nelson, R.G.; Kimmel, P.L.; Rovin, B.H.; Klein, J.B.; Mauer, M.; Mauer, M. Urine inositol pentakisphosphate 2-kinase and changes in kidney structure in early diabetic kidney disease in type 1 diabetes (2018), Am. J. Physiol. Renal Physiol., 315, F1484-F1492 .
[Whitfield 2020] Whitfield, H.; White, G.; Sprigg, C.; Riley, A.M.; Potter, B.V.L.; Hemmings, A.M.; Brearley, C.A. An ATP-responsive metabolic cassette comprised of inositol tris/tetrakisphosphate kinase 1 (ITPK1) and inositol pentakisphosphate 2-kinase (IPK1) buffers diphosphosphoinositol phosphate levels (2020), Biochem. J., 477, 2621-2638 .
[Basak 2017] Basak, N.; Krishnan, V.; Pandey, V.; Punjabi, M.; Hada, A.; Marathe, A.; Jolly, M.; Sachdev, A. Molecular characterization of inositol pentakisphosphate 2-kinase (GmlPk1) from soybean and its expression pattern in the developing seeds (2017), Indian J. Genet. Plant Breed., 77, 371-378 .
[Franco-Echevarria 2017a] Franco-Echevarria, E.; Sanz-Aparicio, J.; Brearley, C.A.; Gonzalez-Rubio, J.M.; Gonzalez, B. The crystal structure of mammalian inositol 1,3,4,5,6-pentakisphosphate 2-kinase reveals a new zinc-binding site and key features for protein function (2017), J. Biol. Chem., 292, 10534-10548 .
[Whitfield 2018] Whitfield, H.; Gilmartin, M.; Baker, K.; Riley, A.M.; Godage, H.Y.; Potter, B.V.L.; Hemmings, A.M.; Brearley, C.A. A fluorescent probe identifies active site ligands of inositol pentakisphosphate 2-kinase (2018), J. Med. Chem., 61, 8838-8846 .
[Oh 2017] Oh, J.; Lee, D.G.; Bahn, Y.S.; Rhee, S. Crystal structure of inositol 1,3,4,5,6-pentakisphosphate 2-kinase from Cryptococcus neoformans (2017), J. Struct. Biol., 200, 118-123 .
[Kuo 2018] Kuo, H.; Hsu, Y.; Lin, W.; Chen, K.; Munnik, T.; Brearley, C.; Chiou, T. Arabidopsis inositol phosphate kinases IPK1 and ITPK1 constitute a metabolic pathway in maintaining phosphate homeostasis (2018), Plant J., 95, 613-630 .
[Franco-Echevarria 2017b] Franco-Echevarria, E.; Sanz-Aparicio, J.; Troffer-Charlier, N.; Poterszman, A.; Gonzalez, B. Crystallization and preliminary X-ray diffraction analysis of a mammal inositol 1,3,4,5,6-pentakisphosphate 2-kinase (2017), Protein J., 36, 240-248 .